A compound

[Properties]
* Formula: C41H53N11O12
* Exact mass: 891.3875
* Mol weight: 891.926
* Sequence: Asp Pro Ala Phe Asn Ser Trp Gly-NH2
* Type: Peptide
* Organism: Rhyparobia maderae [UP:LCK1_RHYMA]

This compound is Leucokinin I.
KEGG compound C15927

[Cross-references]
* CAS: 104600-89-7
* PubChem: 47205245
* ChEBI: 80183
* NIKKAJI: J562.383I
